Reactions and enzymes of one metabolic pathway
1. ATP + (25S)-3-oxocholest-4-en-26-oate + CoA = AMP + diphosphate + (25S)-3-oxocholest-4-en-26-oyl-CoA
   enzyme: 3-oxocholest-4-en-26-oate-CoA ligase (EC 6.2.1.42)
   note: natural substrates
   ids: MetaCyc RXN-12702; BRENDA BR51068
2. cholest-4-en-3-one + 2 reduced ferredoxin [iron-sulfur] cluster + 2 H+ + O2 = (25S)-26-hydroxycholest-4-en-3-one + 2 oxidized ferredoxin [iron-sulfur] cluster + H2O
   enzyme: cholest-4-en-3-one 26-monooxygenase [(25S)-3-oxocholest-4-en-26-oate forming] (EC 1.14.15.29); no enzyme assigned
   note: natural substrates, generic, protein
   ids: MetaCyc RXN-12848; BRENDA BR51664
3. cholest-4-en-3-one + 2 reduced ferredoxin [iron-sulfur] cluster + 2 H+ + O2 = 27-hydroxycholest-4-en-3-one + 2 oxidized ferredoxin [iron-sulfur] cluster + H2O
   enzyme: cholest-4-en-3-one 26-monooxygenase [(25S)-3-oxocholest-4-en-26-oate forming] (EC 1.14.15.29); no enzyme assigned
   note: natural substrates, generic, protein
   ids: MetaCyc RXN-17646; BRENDA BS417921
4. (25S)-26-hydroxycholest-4-en-3-one + 2 reduced ferredoxin [iron-sulfur] cluster + 2 H+ + O2 = (25S)-26-oxocholest-4-en-3-one + 2 oxidized ferredoxin [iron-sulfur] cluster + 2 H2O
   enzyme: no enzyme assigned; cholest-4-en-3-one 26-monooxygenase [(25S)-3-oxocholest-4-en-26-oate forming] (EC 1.14.15.29)
   note: natural substrates, generic, protein
   ids: MetaCyc RXN-12850; BRENDA BR51665
5. (25R)-26-hydroxycholest-4-en-3-one + reduced ferredoxin [iron-sulfur] cluster + 2 H+ + O2 = (25R)-26-oxocholest-4-en-3-one + 2 oxidized ferredoxin [iron-sulfur] cluster + H2O
   enzyme: no enzyme assigned; cholest-4-en-3-one 26-monooxygenase [(25R)-3-oxocholest-4-en-26-oate forming] (EC 1.14.15.28)
   note: natural substrates, generic, protein
   ids: MetaCyc RXN-17647; BRENDA BS436588
6. (25R)-26-oxocholest-4-en-3-one + 2 reduced ferredoxin [iron-sulfur] cluster + 2 H+ + O2 = (25R)-3-oxocholest-4-en-26-oate + 2 oxidized ferredoxin [iron-sulfur] cluster + H2O
   enzyme: cholest-4-en-3-one 26-monooxygenase [(25R)-3-oxocholest-4-en-26-oate forming] (EC 1.14.15.28); no enzyme assigned
   note: natural substrates, generic, protein
   ids: MetaCyc RXN-17648; BRENDA BS436589
7. 5-Cholesten-3-one = 4-Cholesten-3-one
   enzyme: steroid DELTA-isomerase (EC 5.3.3.1) [Homo sapiens HSD3B1, HSD3B2; Mus musculus Hsd3b1, Hsd3b2, Hsd3b3, Hsd3b6]
   note: natural substrates
   ids: MetaCyc RXN-12694; BRENDA BS1075
8. cholesterol + NAD+ = cholest-5-en-3-one + NADH
   enzyme: 3beta-hydroxy-DELTA5-steroid dehydrogenase (EC 1.1.1.145) [Homo sapiens HSD3B1, HSD3B2; Mus musculus Hsd3b1, Hsd3b2, Hsd3b3, Hsd3b6]
   note: natural substrates
   ids: MetaCyc RXN-12693; BRENDA BS396694
9. (25S)-26-Oxocholest-4-en-3-one + 2 Reduced ferredoxin + 2 H+ + Oxygen <=> Delta4-Dafachronic acid + 2 Oxidized ferredoxin + H2O
   enzyme: no enzyme assigned; cholest-4-en-3-one 26-monooxygenase [(25S)-3-oxocholest-4-en-26-oate forming] (EC 1.14.15.29)
   note: natural substrates, generic, protein
   ids: MetaCyc RXN-12849
10. (25S)-3-oxocholest-4-en-26-oyl-CoA + oxidized electron carrier = 3-oxocholest-4,24-dien-26-oyl-CoA + reduced two electron carrier
   enzyme:  (EC 1.3.99)
   note: natural substrates, generic
   ids: MetaCyc RXN-12703
11. 3-oxochol-4-en-24-oyl-CoA + oxidized electron carrier = 3-oxochol-4,22-dien-24-oyl-CoA + reduced two electron carrier
   enzyme:  (EC 1.3.99)
   note: natural substrates, generic
   ids: MetaCyc RXN-12707
12. 3-oxo-23,24-bisnorchol-4-en-22-oyl-CoA + oxidized electron carrier = 3-oxo-23,24-bisnorchol-4,17(20)-dien-22-oyl-CoA + reduced two electron carrier
   enzyme:  (EC 1.3.99)
   note: natural substrates, generic
   ids: MetaCyc RXN-12743
13. 24-hydroxy-3-oxocholest-4-en-26-oyl-CoA = 3-oxocholest-4,24-dien-26-oyl-CoA + H2O
   enzyme:  (EC 4.2.1)
   note: natural substrates
   ids: MetaCyc RXN-12704
14. 24-hydroxy-3-oxocholest-4-en-26-oyl-CoA + NAD+ = 3,24-dioxocholest-4-en-26-oyl-CoA + NADH + H+
   enzyme: 3-hydroxyacyl-CoA dehydrogenase (EC 1.1.1.35) [Homo sapiens EHHADH, HSD17B10, HADH; Mus musculus Ehhadh, Hsd17b10, Hadh; Escherichia coli K-12 fadB, fadJ; Arabidopsis thaliana AIM1, MFP2; Bacillus subtilis subsp. subtilis str. 168 fadN]
   note: natural substrates
   ids: MetaCyc RXN-12705
15. 3-oxochol-4-en-24-oyl-CoA + propanoyl-CoA = 3,24-dioxocholest-4-en-26-oyl-CoA + coenzyme A
   enzyme: propanoyl-CoA C-acyltransferase (EC 2.3.1.176) [Homo sapiens SCP2; Mus musculus Scp2]
   note: natural substrates
   ids: MetaCyc RXN-12706
16. 22-hydroxy-3-oxochol-4-en-24-oyl-CoA = 3-oxochol-4,22-dien-24-oyl-CoA + H2O
   enzyme:  (EC 4.2.1)
   note: natural substrates
   ids: MetaCyc RXN-12708
17. 22-hydroxy-3-oxochol-4-en-24-oyl-CoA + NAD+ = 3,22-dioxochol-4-en-24-oyl-CoA + NADH + H+
   enzyme:  (EC 1.1.1)
   note: natural substrates
   ids: MetaCyc RXN-12709
18. 3-oxo-23,24-bisnorchol-4-en-22-oyl-CoA + acetyl-CoA = 3,22-dioxochol-4-en-24-oyl-CoA + coenzyme A
   enzyme: acetyl-CoA C-acyltransferase (EC 2.3.1.16) [Homo sapiens HADHB, SCP2, ACAA1, ACAA2; Mus musculus Hadhb, Scp2, Acaa1a, Acaa1b, Acaa2; Saccharomyces cerevisiae S288C POT1; Escherichia coli K-12 fadA, fadI; Arabidopsis thaliana KAT1, PED1, KAT5; Bacillus subtilis subsp. subtilis str. 168 fadA]
   note: natural substrates
   ids: MetaCyc RXN-12710
19. 17-hydroxy-3-oxo-4-pregnane-20-carboxyl-CoA = 3-oxo-23,24-bisnorchol-4,17(20)-dien-22-oyl-CoA + H2O
   enzyme:  (EC 4.2.1)
   note: natural substrates
   ids: MetaCyc RXN-12744
20. 17-hydroxy-3-oxo-4-pregnane-20-carboxyl-CoA = androstenedione + propanoyl-CoA
   enzyme:  (EC 2.3.1)
   note: natural substrates
   ids: MetaCyc RXN-12745
21. (25S)-3-oxocholest-4-en-26-oyl-CoA = (25R)-3-oxocholest-4-en-26-oyl-CoA
   enzyme: alpha-methylacyl-CoA racemase (EC 5.1.99.4) [Homo sapiens AMACR; Mus musculus Amacr]
   note: natural substrates
   ids: MetaCyc RXN-17645
22. (25R)-3-oxocholest-4-en-26-oate + ATP + coenzyme A = (25R)-3-oxocholest-4-en-26-oyl-CoA + AMP + diphosphate
   enzyme: 3-oxocholest-4-en-26-oate-CoA ligase (EC 6.2.1.42)
   note: natural substrates
   ids: MetaCyc RXN-17650
Gene names in square brackets are Swiss-Prot proteins with that EC number.

Pathway: cholesterol degradation to androstenedione II (cholesterol dehydrogenase) (MetaCyc pathway; reactions matched in BKMS-react)